Regulator: TXK (TXK tyrosine kinase)
Species: Homo sapiens
Database: CollecTRI2
Regulator class: other regulator or complex
Content: signed links from curated resources and from text mining of abstracts (ExTRI2); counts in brackets are statements of an increase or a decrease

Targets with no sign in the literature, given a positive sign by the database's default rules (3):
- IFNG (interferon gamma): NTNU Curated; PMID 11859127
- IL2 (interleukin 2): NTNU Curated; PMID 10523612
- PTGS2 (prostaglandin-endoperoxide synthase 2): NTNU Curated; PMID 9514889
